Receptor: Efnb2
Organism: Mus musculus
Protein name: Ephrin-B2

Ligands in cell-cell communication lists:
1. Ephb2 (Ephrin type-B receptor 2): listed by Baccin 2020, ConnectomeDB2025, OmniPath ligrecextra; most lists have ligand and receptor the other way round; membrane ligand; curators' verdict: not expressed; PMID 22568954, 15096211, 11780069, 15951569, 33961781
2. Ephb3 (Ephrin type-B receptor 3): listed by Baccin 2020, ConnectomeDB2025, OmniPath ligrecextra; most lists have ligand and receptor the other way round; membrane ligand; curators' verdict: not expressed; PMID 22568954, 38426726
3. Ephb6 (Ephrin type-B receptor 6): listed by Baccin 2020, ConnectomeDB2025, OmniPath ligrecextra; most lists have ligand and receptor the other way round; membrane ligand; curators' verdict: not expressed; PMID 22568954
4. Epha4 (Ephrin type-A receptor 4): listed by Baccin 2020, ConnectomeDB2025; most lists have ligand and receptor the other way round; membrane ligand; curators' verdict: correct; PMID 22568954, 22660185
5. Ephb1 (Ephrin type-B receptor 1): listed by Baccin 2020, ConnectomeDB2025; most lists have ligand and receptor the other way round; inferred from the human pair; membrane ligand; curators' verdict: correct; PMID 15777695, 22568954, 9330863
6. Ephb4 (Ephrin type-B receptor 4): listed by Baccin 2020, ConnectomeDB2025; most lists have ligand and receptor the other way round; membrane ligand; curators' verdict: correct; PMID 22568954, 24348920, 22660185
7. Grm1 (Metabotropic glutamate receptor 1): listed by Baccin 2020, OmniPath ligrecextra; most lists have ligand and receptor the other way round; membrane ligand; curators' verdict: not expressed; PMID 15745950
8. Grm5 (Metabotropic glutamate receptor 5): listed by Baccin 2020, OmniPath ligrecextra; most lists have ligand and receptor the other way round; membrane ligand; curators' verdict: not expressed; PMID 15745950
9. Pecam1 (Platelet endothelial cell adhesion molecule): listed by Baccin 2020, OmniPath ligrecextra; most lists have ligand and receptor the other way round; membrane ligand; curators' verdict: irrelevant; PMID 16357318
10. Epha3 (Ephrin type-A receptor 3): listed by Baccin 2020; most lists have ligand and receptor the other way round; membrane ligand; curators' verdict: not expressed
11. Epha6 (Ephrin type-A receptor 6): listed by Baccin 2020; most lists have ligand and receptor the other way round; membrane ligand; curators' verdict: not expressed
12. Rhbdl2 (Rhomboid-related protein 2): listed by Baccin 2020; most lists have ligand and receptor the other way round; membrane ligand; curators' verdict: incorrect